# histone H2A phosphatase complex
Organism: Saccharomyces cerevisiae S288C
Source: CYC2008 curated catalogue

Subunits:
1. PPH3
2. PSY2
3. PSY4

Method: Affinity Capture-MS
References: PMID 16299494